Relations of Homo sapiens DPP10-AS1 in Comparative Toxicogenomics Database, through Pathway Commons
This database curates links between chemicals and genes. Its gene-to-gene pairs are inferred by rule, often only because both genes are linked to the same chemical, so the cited papers may not show a direct effect.

DPP10-AS1 has its expression controlled by NOG [PMID 27188386].
DPP10-AS1 is affected by belinostat [PMID 27188386]; dorsomorphin [PMID 27188386]; entinostat [PMID 26272509, 27188386]; valproic acid [PMID 26272509, 27188386].